Organism: Escherichia coli K-12 MG1655
Source: EcoCyc 27.1

Reaction steps:
1. ATP [cytosol] + sensor histidine kinase DpiB [inner membrane] => ADP [cytosol] + DpiB-N-phospho-L-histidine [inner membrane]
   no enzyme is linked to this step in the database
2. DpiB-N-phospho-L-histidine [inner membrane] + DNA-binding transcriptional dual regulator DpiA [cytosol] => sensor histidine kinase DpiB [inner membrane] + DNA-binding transcriptional dual regulator DpiA-phosphorylated [cytosol] (EC 2.7.99)
   no enzyme is linked to this step in the database

Genes (2): dpiA, dpiB

Pathway name: DpiBA Two-Component Signal Transduction System

Identifier: PWY0-1499
Synonyms: CitAB Two-Component Signal Transduction System
Pathway class: Signal transduction pathways
Evidence: experimental
References: PMID 2182384, 6997437, 15522865, 12897016, 18997424, 19202292

Summary:
DpiBA is a two-component system implicated in anaerobic citrate catabolism. E. coli is not capable of growth on citrate under either aerobic or anaerobic conditions due, in the former case to a lack of transport and in the latter case, to a lack of oxaloacetate decarboxylase activity. However, under anaerobic conditions E. coli B (and presumably K-12) can utilise citrate to support growth provided that a second fermentable co-substrate such as glucose, lactose, pyruvate or L-lactate is present [PMID 6997437] (and see [PMID 9133329]).

The DpiBA system depicted here, comprises the membrane associated sensor kinase DpiB and the cytoplasmic transcriptional regulator DpiA. DpiBA is believed to be the regulatory system which activates genes involved in co-substrate dependent citrate fermentation. DpiB has a high affinity for citrate in vitro [PMID 11889485]. DpiB is suggested to be a redox sensitive, citrate sensing histidine kinase; autophosphorylation of the purified cytoplasmic domain of DpiB (DpiB-C) is enhanced in the presence of dithiothreitol; transfer of the phosphate group to DpiA has not been conclusively demonstrated possibly because most purified DpiA is in the phosphorylated form [PMID 19202292]. Target genes of phosphorylated DpiA include mdh, citCDEFXGT and exuTR whose products (see malate dehydrogenase, citrate lyase and CitT citrate DASS Transporter) are required for citrate fermentation [PMID 18997424, 22101843] and possibly for the provision of an oxidisable co-substrate (hexuronate transporter) [PMID 18997424]. Maltose transport and flagellar synthesis may also be affected by the DpiBA system [PMID 12366850]. 

dpi: destabilization of plasmid inheritance [PMID 9701802, 14526013]
